3-alpha-D-Galactosyl-[lipopolysaccharide glucose]
KEGG compound C04473

[Reactions]
  UDP-alpha-D-galactose + Lipopolysaccharide <=> UDP + 3-alpha-D-Galactosyl-[lipopolysaccharide glucose] (R01997, EC 2.4.1.44)
